Curated chemical-gene interactions, Comparative Toxicogenomics Database
Organism: Canis lupus familiaris

Interactions in context:
- the compound inhibits the reaction [AGT protein modified form results in increased susceptibility to Serotonin] (PMID 8021468)
- manganese(III)-tetrakis(4-benzoic acid)porphyrin inhibits the reaction [TNF protein results in increased abundance of the compound] (PMID 14973143)
- TNF protein results in increased abundance of the compound (PMID 14973143)
- Vitamin E inhibits the reaction [TNF protein results in increased abundance of the compound] (PMID 14973143)

Compound: Reactive Oxygen Species (MeSH D017382)
